Pathway figure: S-prenylation within the TME
Paper: Protein lipidation in the tumor microenvironment: enzymology, signaling pathways, and therapeutics. Mengke Xu, et al. Mol Cancer. 2025;24(NA). PMC12057185, F6
Possible Homo sapiens genes, matched automatically to the figure's text: EGFR, GRB2, RHEB, DEPTOR, RHOA, RHO, ROCK1, SYK, CLEC9A, RAC1, AMOT, CRACR2A

Caption: The role of S-prenylation within the TME. Key pathways and molecules influenced by S-prenylation are summarized. 1. RAS pathway: S-prenylation of Ras (rat sarcoma viral oncogene homolog) proteins initiates the Ras signaling cascade by promoting GDP–GTP exchange, enabling Ras translocation to the membrane, activation of the Ras–Raf–MEK–ERK (rapidly accelerated fibrosarcoma-mitogen-activated protein kinase kinase-extracellular signal-regulated kinase) pathway, and facilitating the interaction between KRAS (Kirsten rat sarcoma viral oncogene homolog) and PI3 K (phosphatidylinositol 3-kinase), which activates the PI3 K pathway, regulating modulating excessive inflammatory responses. 2. Rheb-mTORC1: S-prenylation of Rheb (Ras homolog enriched in brain) localizes it to the lysosomal surface, where it activates mTORC1 (mechanistic target of rapamycin complex 1). Upstream, AKT (protein kinase B) inhibits TSC1/TSC2 (tuberous sclerosis complex 1/2), preventing Rheb suppression and sustaining mTORC1 signaling, which activates S6 K (ribosomal protein S6 kinase) and 4EBP1 (eukaryotic translation initiation factor 4E-binding protein 1), promoting protein synthesis and tumor metabolism. 3. Hippo Pathway: S-prenylation of RhoA (Ras homolog family member A) activates YAP/TAZ (yes-associated protein/transcriptional coactivator with PDZ-binding motif) by inhibiting LATS1/2 (large tumor suppressor kinase 1/2), driving oncogenic TEAD/YAP (TEA domain transcription factor-YAP) transcription. Moreover, RhoA indirectly hyperactivates RhoA/ROCK1 (Rho-associated coiled-coil containing protein kinase 1)/actomyosin mechano-signaling to promote oncogenic TEAD/YAP transcription further. 4. Rac1: Inhibition of Rac1 (Ras-related C3 botulinum toxin substrate 1) geranylgeranylation triggers exposure of damaged filaments, recognized by CLEC9 A (C-type lectin domain family 9 A) on cDC1 s (conventional dendritic cells type 1), and cross-presentation to activate CD8⁺ T cells. 5. TCR (T-cell receptor): S-prenylation localizes CRACR2 A (calcium release-activated channel regulator 2 A) to the Golgi, regulating calcium influx, JNK (c-Jun N-terminal kinase) signaling, and vesicle transport, enhancing TCR activation and immune synapse formation. 6. ZAP (zinc-finger antiviral protein): Farnesylation of ZAP long isoform targets endolysosomes, facilitating viral RNA degradation and innate immunity. 4EBP1: Eukaryotic translation initiation factor 4E-binding protein 1; AKT: Protein kinase B; AMOT: Angiomotin; cDC1: Conventional dendritic cell type 1; CLEC9 A: C-type lectin domain family 9 A; CRACR2 A: Calcium release-activated channel regulator 2 A; ERK: Extracellular signal-regulated kinase; FPP: Farnesyl pyrophosphate; JNK: c-Jun N-terminal kinase; KRAS: Kirsten rat sarcoma viral oncogene homolog; LATS: Large tumor suppressor kinase; MEK: Mitogen-activated protein kinase kinase; mTORC1: Mechanistic target of rapamycin complex 1; PI3 K: Phosphatidylinositol 3-kinase; Rac1: Ras-related C3 botulinum toxin substrate 1; Rheb: Ras homolog enriched in brain; RhoA: Ras homolog family member A; ROCK1: Rho-associated coiled-coil containing protein kinase 1; S6 K: Ribosomal protein S6 kinase; TEAD: TEA domain transcription factor; TSC: Tuberous sclerosis complex; YAP/TAZ: Yes-associated protein/Transcriptional coactivator with PDZ-binding motif; ZAP: Zinc-finger antiviral protein; ZDHHC: Zinc finger DHHC-type containing protein
